Caption: Expression levels of pigments biosynthetic genes in proposed biosynthetic pathway of MPs. The expression levels of 13 genes on the 3rd, 5th, and 7th day of fermentation of the control and AN treatment samples were analyzed by RT-qPCR. The control samples were 1 (3 days), 3 (5 days), 5 (7 days), and the AN samples were 2 (3 days), 4 (5 days), 6 (7 days). The transcriptional levels were normalized to those of the actin gene. The mRNA levels on the 3rd day of control were used as the reference value. The assay was repeated by three times
Paper: Ammonium nitrate regulated the color characteristic changes of pigments in Monascus purpureus M9. Di Chen, et al. AMB Express. 2021;11:3. PMC7782668, F5
Pathway figure: Ammonium nitrate regulated the color characteristic changes of pigments in Monascus purpureus M9
